Candidate Homo sapiens genes, from OCR of the figure and alias matching: PTEN, ERG, TMPRSS2, TGFB1

Caption: The functional pathway of androgens and its receptor.
Paper: Covid-19 pathogenesis in prostatic cancer and TMPRSS2-ERG regulatory genetic pathway. Afsoon Afshari, et al. Infect Genet Evol. 2020 Dec 7 ;88:104669-104669. PMC7720011, F1
Pathway figure: Functional pathway of androgens and its receptor
